N,N'-diacetylbacillosaminyl-alpha1-diphospho-di-trans,octa-cis-undecaprenol (cpd24251) in ModelSEED biochemistry

formula C65H106N2O11P2, charge -2, mass 1154.0; SMILES CC(=O)N[C@H]1[C@@H](OP(=O)([O-])OP(=O)([O-])OC/C=C(/C)CC/C=C(/C)CC/C=C(/C)CC/C=C(/C)CC/C=C(/C)CC/C=C(/C)CC/C=C(/C)CC/C=C(\C)CC/C=C(\C)CC/C=C(\C)CCC=C(C)C)O[C@H](C)[C@@H](NC(C)=O)[C@@H]1O; InChIKey IUPUBECBZWCNJL-DBXODTDNSA-L

Synonyms: 2,4-diacetamido-2,4,6-trideoxy-1-O-{[({[(2Z,6Z,10Z,14Z,18Z,22Z,26Z,30E,34E,38E)-3,7,11,15,19,23,27,31,35,39,43-undecamethyltetratetraconta-2,6,10,14,18,22,26,30,34,38,42-undecaen-1-yl]oxy}phosphinato)oxy]phosphinato}-alpha-D-glucopyranose; 2,4-diacetamido-2,4,6-trideoxy-alpha-D-glucopyranose-diphospho-tritrans,heptacis-undecaprenol; N,N'-Diacetyl-alpha-D-bacillosaminyldiphospho-tritrans,heptacis-undecaprenol; N,N'-diacetyl-alpha-D-bacillosaminyl-diphospho-tri-trans,hepta-cis-undecaprenol; N,N'-diacetyl-alpha-D-bacillosaminyl-tri-trans,hepta-cis-undecaprenyl diphosphate; N,N'-diacetyl-alpha-D-bacillosaminyl-tritrans,heptacis-undecaprenyl diphosphate; N,N'-diacetylbacillosaminyl-alpha1-diphospho-tri-trans,hepta-cis-undecaprenol

KEGG C20421; MetaCyc CPD-14254; ChEBI 68672

Formed in:
- di-trans,poly-cis-Undecaprenyl phosphate + UDP-2,4-diacetamido-2,4,6-trideoxy-alpha-D-glucopyranose <=> UMP + N,N'-diacetylbacillosaminyl-alpha1-diphospho-di-trans,octa-cis-undecaprenol (rxn23517, EC 2.7.8.-)
- UDP-2,4-diacetamido-2,4,6-trideoxy-alpha-D-glucopyranose + tritrans,heptacis-Undecaprenyl phosphate <=> UMP + N,N'-diacetylbacillosaminyl-alpha1-diphospho-di-trans,octa-cis-undecaprenol (rxn40064, EC 2.7.8.36)
Consumed in:
- UDP-N-acetyl-D-galactosamine + N,N'-diacetylbacillosaminyl-alpha1-diphospho-di-trans,octa-cis-undecaprenol <=> UDP + H+ + N-acetylgalactosaminyl-alpha1,3-N,N'-diacetylbacillosaminyl-alpha1-diphospho-di-trans,octa-cis-undecaprenol (rxn23524, EC 2.4.1.-, 2.4.1.290)
- UDP-galactose + N,N'-diacetylbacillosaminyl-alpha1-diphospho-di-trans,octa-cis-undecaprenol <=> UDP + H+ + galactosaminyl-alpha1,3-N,N'-diacetylbacillosaminyl-alpha1-diphospho-di-trans,octa-cis-undecaprenol (rxn23573, EC 2.4.1.-)
- UDP-glucose + N,N'-diacetylbacillosaminyl-alpha1-diphospho-di-trans,octa-cis-undecaprenol <=> UDP + H+ + glucosaminyl-alpha1,3-N,N'-diacetylbacillosaminyl-alpha1-diphospho-di-trans,octa-cis-undecaprenol (rxn23575, EC 2.4.1.-)
- N,N'-diacetylbacillosaminyl-alpha1-diphospho-di-trans,octa-cis-undecaprenol + UDP-D-galactopyranose <=> UDP + H+ + galactosaminyl-alpha1,3-N,N'-diacetylbacillosaminyl-alpha1-diphospho-di-trans,octa-cis-undecaprenol (rxn41688)
- N,N'-diacetylbacillosaminyl-alpha1-diphospho-di-trans,octa-cis-undecaprenol + UDP-GalNAc <=> UDP + H+ + N-acetylgalactosaminyl-alpha1,3-N,N'-diacetylbacillosaminyl-alpha1-diphospho-di-trans,octa-cis-undecaprenol (rxn44469, EC 2.4.1.290)